GPCR ligand binding

Organism: Homo sapiens
Source: Reactome R-HSA-500792

There are more than 800 G-protein coupled receptor (GPCRs) in the human genome, making it the largest receptor superfamily. GPCRs are also the largest class of drug targets, involved in virtually all physiological processes (Frederiksson 2003). GPCRs are receptors for a diverse range of ligands from large proteins to photons (Kristiansen et al. 2004) and have an equal diversity of ligand-binding mechanisms (Gether et al. 2002). Classical GPCR signaling involves signal transduction via heterotrimeric G-proteins, though G-protein independent mechanisms have been reported.
Rhodopsin-like receptors (class A/1) are by far the largest group of GPCRs and the best studied, though a large proportion of the functional and structural studies have focused on a very few members; many remain functionally uncharacterized. This large family can be subdivided into at least 19 subfamilies (Subfamily A1-19) based on phylogenetic analysis (Joost & Methner 2002). Family A includes receptors for a wide variety of ligands including hormones, light and neurotransmitters, encompassing a wide range of functions including many autocrine, paracrine and endocrine processes.
The secretin-like family B/2 GPCRs includes receptors for many hormone-like peptides, such as secretin, calcitonin, parathyroid hormone/parathyroid hormone-related peptides and vasoactive intestinal peptide, which activate adenylyl cyclase and the phosphatidyl-inositol-calcium pathway (Harmar 2001).
The class C/3 GPCRs include the metabotropic glutamate receptors and taste receptors (Brauner-Osborne et al. 2007). All have a large extracellular N-terminus that structurally resembles a clamshell and has an important role in ligand binding.
Evidence (PubMed): 12761335, 12688373, 15251227

Parent pathway: Signaling by GPCR
Sub-pathways:
- Class B/2 (Secretin family receptors)
- Class A/1 (Rhodopsin-like receptors)
- Class C/3 (Metabotropic glutamate/pheromone receptors)

Participating genes (sub-pathways included) (485): 10694, 1175, 1177, 1188, 1190, 2182, 2213, 3860, 3877, 3879, 3884, 3902, 5585, 8967, 9208, 9250, ACKR1, ACKR2, ACKR3, ACKR4, ADCYAP1, ADCYAP1R1, ADGRE1, ADGRE2, ADGRE3, ADGRE5, ADM, ADM2, ADORA1, ADORA2A, ADORA2B, ADORA3, ADRA1A, ADRA1B, ADRA1D, ADRA2A, ADRA2B, ADRA2C, ADRB1, ADRB2, ADRB3, AGT, AGTR1, AGTR2, ANXA1, APLN, APLNR, APP, AVP, AVPR1A, AVPR1B, AVPR2, BDKRB1, BDKRB2, BRS3, C3, C3AR1, C5, C5AR1, C5AR2, CALCA, CALCB, CALCR, CALCRL, CASR, CCK, CCKAR, CCKBR, CCL1, CCL11, CCL13, CCL16, CCL17, CCL19, CCL2, CCL20, CCL21, CCL22, CCL23, CCL25, CCL27, CCL28, CCL3, CCL3L1, CCL4, CCL5, CCL7, CCR1, CCR10, CCR2, CCR3, CCR4, CCR5, CCR6, CCR7, CCR8, CCR9, CCRL2, CD55, CGA, CHRM1, CHRM2, CHRM3, CHRM4, CHRM5, CMKLR1, CNR1, CNR2, CORT, CRH, CRHBP, CRHR1, CRHR2, CX3CL1, CX3CR1, CXCL1, CXCL10, CXCL11, CXCL12, CXCL13, CXCL16, CXCL2, CXCL3, CXCL5, CXCL6, CXCL8, CXCL9, CXCR1, CXCR2, CXCR3, CXCR4, CXCR5, CXCR6, CYSLTR1, CYSLTR2, DHH, DRD1, DRD2, DRD3, DRD4, DRD5, ECE1, ECE2, EDN1, EDN2, EDN3, EDNRA, EDNRB, F2, F2R, F2RL1, F2RL2, F2RL3, FFAR1, FFAR2, FFAR3, FFAR4, FPR1, FPR2, FPR3, FSHB, FSHR, FZD1, FZD10, FZD2, FZD3, FZD4, FZD5, FZD6, FZD7, FZD8, FZD9, GABBR1, GABBR2, GAL, GALR1, GALR2, GALR3, GCG, GCGR, GHRH, GHRHR, GHRL, GHSR, GIP, GIPR, GLP1R, GLP2R, GNAS, GNB1, GNB2, GNB3, GNB4, GNB5, GNG10, GNG11, GNG12, GNG13, GNG2, GNG3, GNG4, GNG5, GNG7, GNG8, GNGT1, GNGT2, GNRH1, GNRH2, GNRHR, GNRHR2, GPBAR1, GPER1, GPHA2, GPHB5, GPR132, GPR143, GPR17, GPR18, GPR183, GPR31, GPR35, GPR37, GPR37L1, GPR39, GPR4, GPR55, GPR65, GPR68, GPRC6A, GRM1, GRM2, GRM3, GRM4, GRM5, GRM6, GRM7, GRM8, GRP, GRPR, HCAR1, HCAR2, HCAR3, HCRT, HCRTR1, HCRTR2, HEBP1, HRH1, HRH2, HRH3, HRH4, HTR1A, HTR1B, HTR1D, HTR1E, HTR1F, HTR2A, HTR2B, HTR2C, HTR4, HTR5A, HTR6, HTR7, IAPP, IHH, INSL3, INSL5, KEL, KISS1, KISS1R, KNG1, LHB, LHCGR, LPAR1, LPAR2, LPAR3, LPAR4, LPAR5, LPAR6, LTB4R, LTB4R2, MAS1, MC1R, MC2R, MC3R, MC4R, MC5R, MCHR1, MCHR2, MLN, MLNR, MRGPRD, MTNR1A, MTNR1B, NLN, NMB, NMBR, NMS, NMU, NMUR1, NMUR2, NPB, NPBWR1, NPBWR2, NPFF, NPFFR1, NPFFR2, NPS, NPSR1, NPW, NPY, NPY1R, NPY2R, NPY4R, NPY5R, NTS, NTSR1, NTSR2, OPN1LW, OPN1MW, OPN1SW, OPN3, OPN4, OPN5, OPRD1, OPRK1, OPRL1, OPRM1, OXER1, OXGR1, OXT, OXTR, P2RY1, P2RY10, P2RY11, P2RY12, P2RY13, P2RY14, P2RY2, P2RY4, P2RY6, PDYN, PENK, PF4, PLPPR1, PLPPR2, PLPPR3, PLPPR4, PLPPR5, PMCH, PNOC, POMC, PPBP, PPY, PRLH, PRLHR, PROK1, PROK2, PROKR1, PROKR2, PSAP, PTAFR, PTCH1, PTCH2, PTGDR, PTGDR2, PTGER1, PTGER2, PTGER3, PTGER4, PTGFR, PTGIR, PTH, PTH1R, PTH2, PTH2R, PTHLH, PYY, QRFP, QRFPR, RAMP1, RAMP2, RAMP3, RGR, RHO, RLN2, RLN3, RNR2, RRH, RXFP1, RXFP2, RXFP3, RXFP4, S1PR1, S1PR2, S1PR3, S1PR4, S1PR5, SAA1, SCT, SCTR, SHH, SMO, SST, SSTR1, SSTR2, SSTR3, SSTR4, SSTR5, SUCNR1, TAAR1, TAAR2, TAAR3P, TAAR5, TAAR6, TAAR8, TAAR9, TAC1, TAC3, TACR1, TACR2, TACR3, TAS1R1, TAS1R2, TAS1R3, TAS2R1, TAS2R10, TAS2R13, TAS2R14, TAS2R16, TAS2R19, TAS2R20, TAS2R3, TAS2R30, TAS2R31, TAS2R38, TAS2R39, TAS2R4, TAS2R40, TAS2R41, TAS2R42, TAS2R43, TAS2R45, TAS2R46, TAS2R5, TAS2R50, TAS2R60, TAS2R7, TAS2R8, TAS2R9, TBXA2R, TRH, TRHR, TSHB, TSHR, UCN, UCN2, UCN3, UTS2, UTS2B, UTS2R, VIP, VIPR1, VIPR2, WNT1, WNT10A, WNT10B, WNT11, WNT16, WNT2, WNT2B, WNT3, WNT3A, WNT4, WNT5A, WNT6, WNT7A, WNT7B, WNT8A, WNT8B, WNT9A, WNT9B, XCL1, XCL2, XCR1, XK